Reaction: 1-[(8Z,11Z,14Z)-icosatrienoyl]-sn-glycero-3-phosphocholine (MNXM60757) + R total 2 position (MNXM739609) = phosphatidylcholine(1+) (MNXM726687) + H2O (WATER)
Not balanced or not checked.

The same reaction in each source database:
- BiGG: H+ + R total 2 position + 1-Dihomo-Linolenoylglycerophosphocholine (20:3, Delta 8, 11, 14), Lysopc A C20:3 = H2O H2O + Phosphatidylcholine (homo sapiens)

Names: Formation of 1-Dihomo-Linolenoylglycerophosphocholine (20:3, Delta 8, 11, 14), Lysopc A C20:3 by Phospholipase A2

Source identifiers: BiGG PCHOLN203_HSPLA2
MetaNetX MNXR160405
